A human gene variant entry

Variations:
- mutations; OmimVar: 609457

Networks:
- Histidine metabolism (nt06037)
- Cornified envelope formation (nt06545)

Diseases:
- Histidinemia (H00171)

The variant described above: HAL deficiency
KEGG variant 3034v1, Homo sapiens
Type: Loss of function
Gene: HAL  histidine ammonia-lyase

References:
- Kawai Y et al. Molecular characterization of histidinemia: identification of four missense mutations in the histidase gene. Hum Genet 116:340-6 (2005) PMID:15806399
